Growth factor signaling pathways mediating proliferation in multipotential stromal cells
Growth factor regulation of proliferation and survival of multipotential stromal cells. Melanie Rodrigues, et al. Stem Cell Res Ther. 2010;1(4):32-32. PMC2983445, F2

Growth factor signaling pathways mediating proliferation in multipotential stromal cells. Binding of fibroblast growth factor (FGF) to fibroblast growth factor receptor (FGFR), binding of epidermal growth factor (EGF) and heparin-binding (HB)-EGF to epidermal growth factor receptor (EGFR) and binding of platelet-derived growth factor (PDGF) and vascular endothelial growth factor (VEGF) to platelet-derived growth factor receptor (PDGFR) causes phosphorylation of the respective receptors, causes recruitment of the adaptor protein Grb2 and the nucleotide exchange factor SOS, which causes activation of downstream pathways, primarily phosphoinositide-3 kinase (PI3K)-Akt/protein kinase B (PKB) and the mitogen-activated protein kinase (MAPK) Erk. Phosphorylated Erk either enters the nucleus and activates transcription of cellular proliferation genes like c-myc, or activates downstream receptors like Rsk that then activates proliferation genes. Akt similarly prevents the expression of proteins like Myt1 and Wee1, which are involved in inhibiting proliferation. Bone morphogenetic protein (BMP)-2 activates proliferation via the MAPK Erk pathway, unlike BMP-3 that activates Smad2 and Smad3 via Activin signaling. TGFβ3 is the most potent transforming growth factor beta (TGFβ) mitogen causing proliferation via activation of Smad2, Smad3 and Smad4. Binding of Wnt3a to the Frizzled receptor causes activation of the protein Dishevelled and inactivation of the Axin-APC-Gsk3 complex, which leads to a nuclear influx of β-catenin, activating the cell cycle proteins cyclin D1 and c-myc. TGFβ also causes an influx of β-catenin in a Smad3-dependent manner. Binding of hepatocyte growth factor (HGF) to c-Met under low doses causes activation of Erk and Akt, but under higher doses it inhibits proliferation by activating the p38 MAPK pathway and causing the expression of cell cycle progression inhibitors p21Waf1 and p27Kip. APC, adenomatous polyposis coli protein; Gsk3, glycogen synthase kinase 3; RSK, ribosomal S6 kinase; Smad. Sma and Mad related proteins.

Possible Homo sapiens genes, matched automatically to the figure's text: EGF, WNT5A, TGFB3, WNT3A, HGF, BMP2, EGFR, SMAD2, SMAD3, APC, SMAD4, ELK1, CTNNB1, CCND1
